LINC01509 (Homo sapiens): relations recorded in Comparative Toxicogenomics Database

LINC01509 is affected by benzo[a]pyrene [PMID 30157460].